cresidine
Mus musculus, Comparative Toxicogenomics Database, MeSH C013453

Interactions in context:
- IGF1 protein results in increased susceptibility to cresidine (PMID 19415693)
- TRP53 protein mutant form results in increased susceptibility to cresidine (PMID 12512871)
